PLPP6 (Homo sapiens): relations recorded in Comparative Toxicogenomics Database
Gene-to-gene relations here were derived automatically, often by joining two papers through a shared chemical. They need not mean that one gene acts on the other.

PLPP6 catalyses a step that precedes the step catalysed by ABCB1 [PMID 11147995, 18930839]; ABCB4 [PMID 15696852, 18930839]; AGT [PMID 16003179, 18930839]; LPL [PMID 15910848, 18930839]; PPARD [PMID 18930839, 29289645].
PLPP6 changes the state of CRP [PMID 16962105, 18930839]; GHRL [PMID 15998659, 18930839]; PPY [PMID 15998659, 18930839]; PTEN [PMID 15313215, 18930839]; PYY [PMID 15998659, 18930839].
PLPP6 controls production of phosphatidylcholine(1+) [PMID 18930839]; triglyceride [PMID 18930839].
PLPP6 has its expression controlled by INS [PMID 28628672].
PLPP6 is affected by 17beta-hydroxy-5alpha-androstan-3-one [PMID 29581250]; 3-isobutyl-1-methyl-7H-xanthine [PMID 28628672]; 4,4'-sulfonyldiphenol [PMID 28628672]; CGP 52608 [PMID 28238834]; FR900359 [PMID 37730182]; GW 4064 [PMID 30611723]; GW 7647 [PMID 30611723]; Lactic Acid [PMID 30851411]; acrylamide [PMID 32763439]; aflatoxin B1 [PMID 27153756]; atrazine [PMID 22378314]; avobenzone [PMID 31016361]; bisphenol A [PMID 33376534]; caffeine [PMID 35688186]; coumestrol [PMID 19167446]; cyclosporin A [PMID 25562108]; dexamethasone [PMID 28628672]; diuron [PMID 35967413]; ethyl methanesulfonate [PMID 23649840]; formaldehyde [PMID 23649840]; indometacin [PMID 28628672]; lead(0) [PMID 37386098]; methyl methanesulfonate [PMID 23649840]; oleic acid [PMID 30611723]; ozone [PMID 35430440].
PLPP6 is affected by paracetamol [PMID 21420995]; resorcinol [PMID 22623647]; sunitinib [PMID 31533062]; urethane [PMID 28818685].
PLPP6 is in a complex with RORA.